Cross-Talk between Wnt Signaling and Src Tyrosine Kinase
Cross-Talk between Wnt Signaling and Src Tyrosine Kinase. Jung Ki Min, et al. Biomedicines. 2022 May;10(5):1112. PMC9138253, F3

Canonical and non-canonical signaling pathways of Wnts. In absence of Wnt, β-catenin associates with APC, Axin, CK1 and GSK-3β to form the complex of destruction box. CK1 phosphorylates Ser45 in β-catenin, a priming step, and GSK-3β subsequently phosphorylates Ser41, Ser37 and Ser33 in β-catenin, leading to polyubiquitylation by β-TrCP, E3 ubiquitin ligase, and degradation. In the canonical pathway, Wnt3a stimulates the receptors Frizzled and LRP5/6, which recruit Axin and GSK-3β, thereby resulting in dissociation of the destruction box and consequent β-catenin accumulation. In the non-canonical pathway, Wnt5a stimulates the receptors Frizzled and ROR1/2, which induce the activation of Rho subfamily GTPases including RhoA, Cdc42 and Rac1. The Rho GTPases are involved in PCP processes with cell migration. In addition, the non-canonical signaling induces PLC activation and Ca2+ mobilization. In particular, in the canonical pathway, Wnt3a activates RhoA and induces Tyr42 phosphorylation of RhoA by Src. Of note, β-catenin forms a complex with p-Tyr42 RhoA, translocates to the nucleus, where the complex regulates the expression of specific genes such as vimentin.

Candidate Homo sapiens genes, from OCR of the figure and alias matching: APC, CTNNB1, GSK3B, LRP6, LRP5, SRC, RHOA, ROR2, ROR1, TRIO, CDC42, VIM
